PHKG1: pathway-derived functional interactions
Reactome functional interaction network. Organism: Homo sapiens.

- PHKG1 acts on [catalysis] PYGB, PYGL, PYGM.
- PHKG1 is acted on by [catalysis] PRKACA, PRKACB, PRKACG.
- PHKG1 is functionally linked, without direction, to [same complex] CALM3, PHKA1, PHKB.